MNXR148585: alpha-N-Acetyl-D-galactosaminide N-acetylgalactosaminohydrolase

Reaction: a globoside Gb4Cer (d18:1(4E)) (MNXM1104521) + N-acetyl-alpha-D-galactosamine (MNXM1105934) = globoside Para-Forssman (d18:1(4E)) (MNXM734237) + H2O (WATER)
Not balanced or not checked.
EC numbers: 3.2.1.49 (alpha-N-acetylgalactosaminidase)

The same reaction in each source database:
- ModelSEED rxn02921 (alpha-N-Acetyl-D-galactosaminide N-acetylgalactosaminohydrolase; R04183): N-Acetyl-D-chondrosamine + Globoside = H2O + Forssman hapten
